A KEGG ortholog group

Diseases:
  Cone-rod dystrophy and cone dystrophy (H00481)
  Leber congenital amaurosis (H00837)

Functional classification:
  KEGG Orthology (KO) > Brite Hierarchies > Protein families: signaling and cellular processes > Cilium and associated proteins
  Cilium and associated proteins > Primary cilia and associated proteins > Other primary cilia associated proteins

The ortholog described above: X-linked retinitis pigmentosa GTPase regulator-interacting protein 1
KEGG ortholog K16512
Symbol: RPGRIP1

Genes in model organisms:
  Homo sapiens (human): RPGRIP1
  Mus musculus (house mouse): Rpgrip1
  Rattus norvegicus (rat): Rpgrip1

References:
  Patil H et al. Selective loss of RPGRIP1-dependent ciliary targeting of NPHP4, RPGR and SDCCAG8 underlies the degeneration of photoreceptor neurons. Cell Death Dis 3:e355 (2012) doi:10.1038/cddis.2012.96
  Zhao Y et al. The retinitis pigmentosa GTPase regulator (RPGR)- interacting protein: subserving RPGR function and participating in disk morphogenesis. Proc Natl Acad Sci U S A 100:3965-70 (2003) doi:10.1073/pnas.0637349100
